Marfan syndrome
Homo sapiens, PhosphoSitePlus disease-associated sites

Proteins with increased modification (1):
- SMAD2 (SMAD family member 2): S467-p increased; S465-p increased; PMID 15731757
